MIR548I3 (Homo sapiens): relations recorded in Comparative Toxicogenomics Database

MIR548I3 is affected by Lactic Acid [PMID 30851411]; benzo[a]pyrene [PMID 27901495].